SynGO synapse annotation of Cplx2
GO-CAM causal activity model. Organism: Mus musculus.
Rationale: Complexin-2 presynaptic immunoreactivity is observed in the Calyx of Held synapse in the brainstem (Fig 11C). IHC was performed using an antibody (SySy, rabbit anti-Cplx-1/2) that detects Complexin-1 and -2. Complexin-1 KO mice exhibit a loss of immunoreactivity in the somata of the MNTB principal neurons (Fig 11C) indicating the specificity of the antibody for Complexin-1, however immunoreactivity in the presynaptic terminal persist at P7 indicating the presence of Complexin-2.. Experimental description: Cplx1+/+ and Cplx1-/- littermates of either sex were used for most of the experiments...

Annotated activities:
1. activity of Cplx2 [confocal microscopy, immunodetection assay: PMID 26019341]
   occurs in: presynapse (part of calyx of Held) [PMID 26019341]

Gene products: Cplx2